Type: antibody, approved drug

Targets:
programmed cell death 1 ligand 1 (antibody, binding; pKd 9.1; human)
programmed cell death 1 ligand 1 (antibody, binding; pKd 9.2; monkey)

Ligand: cosibelimab